NCOA3: pathway-derived functional interactions
Reactome functional interaction network. Organism: Homo sapiens.

- NCOA3 acts on [activation, predicted, same complex, shared input] NR3C1.
- NCOA3 acts on [activation, same complex, shared input] GTF2A1, GTF2B, GTF3A, POLR2.
- NCOA3 acts on [activation] CSK, MAPK3, MEF2B, MEF2C, MEF2D, MYOD1.
- NCOA3 acts on and is inhibited (-) by [activation, inhibition] EGR2, HOXB3, TGFB1, TNF, WNT1, WNT10B.
- NCOA3 inhibits (-) [inhibition, same complex, same reaction, shared input] SMAD4.
- NCOA3 inhibits (-) and is acted on by [activation, inhibition, same complex, shared input] CTNNB1.
- NCOA3 inhibits (-) and is acted on by [activation, inhibition, same reaction] CEBPA.
- NCOA3 is acted on by [activation, same complex, same reaction, shared input] CARM1.
- NCOA3 is acted on by [activation, shared input] AJUBA, HDAC1, HDAC3.
- NCOA3 is acted on by [activation] HOXA1, MAPK14.
- NCOA3 is acted on by [catalysis, same complex, same reaction, shared input] NCOA6.
- NCOA3 is acted on by [catalysis, same complex, shared input] ASH2L, DPY30, KDM6A, KMT2C, KMT2D, PAGR1, PAXIP1, RBBP5, WDR5.
- NCOA3 is acted on by [catalysis] MAPK6.
- NCOA3 is acted on by [expression control, same complex, same reaction, shared input] EP300, RXRA.
- NCOA3 is acted on by [expression control, same complex, shared input] CTCF, RARA, RARB, RARG, SP1, YY1.
- NCOA3 is acted on by [expression control, same reaction] EBF1.
- NCOA3 is acted on by [expression control] BATF, BCL11A, IRF4, MEF2A, MYC, NFKB1, PAX5, POU2F2, SPI1, SRF, STAT6, TCF12, ZBTB7A, ZEB1.
- NCOA3 is functionally linked, without direction, to [predicted, same complex, same reaction] HNF4A.
- NCOA3 is functionally linked, without direction, to [predicted, same complex, shared input] RELA.
- NCOA3 is functionally linked, without direction, to [same complex, same reaction, shared input] CREBBP, ESR1, FOXA1, H3-3A, H3C1, H3C15, H4C1, HELZ2, KAT2B, MED1, NCOA1, NCOA2, PITX2, POLR2A, POLR2B, POLR2C, POLR2D, POLR2E, POLR2F, POLR2G, POLR2H, POLR2I, POLR2J, POLR2K, POLR2L.
- NCOA3 is functionally linked, without direction, to [same complex, same reaction] ACTB, CDK4, CTBP1, SMAD2.
- NCOA3 is functionally linked, without direction, to [same complex, shared input] ARID1A, CCNC, CDK19, CDK8, DDX5, DKFZP761C0417, ESR2, ETV4, FAM120B, GATA3, GTF2A2, MED10, MED11, MED12, MED13, MED13L, MED14, MED15, MED16, MED17, MED18, MED19, MED20, MED21, MED22, MED23, MED24, MED25, MED26, MED27, MED28, MED29, MED30, MED31, MED4, MED6, MED7, MED8, MED9, NR5A2, PAX6, PPARG, PPARGC1A, PPARGC1B, PRMT1, SMARCC2, STAT5A, TBP, THRAP3, USF1, USF2, ZNF217.
- NCOA3 is functionally linked, without direction, to [same complex] ARNT, ATF2, COPS5, H2AC6, IRF-1, IRF2, IRF3, IRF7, JUN, MITF, PELP1, RPA1, TAF1.
- NCOA3 is functionally linked, without direction, to [same reaction, shared input] HOXB1, MEIS1, PBX1, PKNOX1.
- NCOA3 is functionally linked, without direction, to [same reaction] CCND3, CEBPB, CHD9, CHUK, CITED1, CNOT6, CNOT9, FOSB, JUND, LDB1, PIAS2, PPARA, RAD21, SMARCD3, SMC1A, SMC3, STAG1, STAG2, TBL1X, TBL1XR1, TGS1, TRRAP, ZNF335.
- NCOA3 is functionally linked, without direction, to [shared input] EED, EZH2, FABP4, NCOR1, NCOR2, PCGF2, RBBP4, RBBP7, SUZ12.
- NCOA3 is inhibited by (-) [inhibition] CDK5, NLK.